Regulon: MntR regulon
Species: Klebsiella pneumoniae subsp. pneumoniae MGH 78578
Database: RegPrecise 3
Biological process: Manganese homeostasis
Effector: Manganese ion, (Mn2+)
Regulator family: DtxR
Regulator locus tag: KPN_00845
Regulog: MntR - Enterobacteriales
Regulator type: Transcription factor
Regulation mode: repressor
Size: 8 genes in 4 operons
Method: comparative genomics reconstruction; positions are relative to the first gene's start codon

Regulated operons:
Operon mntH
  Site: AAACATAGCAAAGGCTATATTT at -35 (score 7.1)
  mntH (KPN_02743): Manganese transporter, NRAMP family
Operon sitA-sitB-sitC-sitD
  Sites: ATAAATAGCTTGTGCTATATAA at -76 (score 4.7); TAACATAGCAATGGCTATAAAC at -57 (score 5.7)
  sitA (KPN_03078): Iron and manganese ABC transporter, substrate-binding protein
  sitB (KPN_03079): Iron and manganese ABC transporter, ATP-binding protein
  sitC (KPN_03080): Iron and manganese ABC transporter, permease protein 1
  sitD (KPN_03081): Iron and manganese ABC transporter, permease protein 2
Operon mntR-ybiR
  Site: AGATATAGCACAGGCTATATTT at -163 (score 7)
  mntR (KPN_00845): Manganese homeostasis transcriptional regulator MntR, DtxR family
  ybiR (KPN_00846): Predicted divalent ion symporter, PF03600
Operon mntP
  Sites: AAATATAGCCAGCGCTATATTA at -449 (score 6); TATTATAGCCACGGCTATATTT at -406 (score 5.8)
  mntP (KPN_02337): Manganese efflux pump
